Heatr9 mouse PMID:32678841
GO-CAM causal activity model. Organism: Mus musculus.

Steps, upstream to downstream:
1. activity of Heatr9 [PMID 32678841]
   is causally upstream of or within step 2 (response to virus) [PMID 32678841]

2. response to virus
   occurs in: pulmonary alveolar epithelial cell [PMID 32678841]

3. activity of Heatr9 [PMID 32678841]
   is causally upstream of or within step 4 (response to cytokine) [PMID 32678841]

4. response to cytokine
   occurs in: pulmonary alveolar epithelial cell [PMID 32678841]

5. activity of Heatr9 [PMID 32678841]
   is causally upstream of or within step 6 (cytokine production) [PMID 32678841]

6. cytokine production
   occurs in: pulmonary alveolar epithelial cell [PMID 32678841]

Gene products: Heatr9